Pathway figure: RAS pathway in CMML: recurrent mutations and therapeutic approaches
Paper: Toward eRASing the challenge of CMML heterogeneity. Hasse M. Addinsell, et al. Blood Adv. 2025 Oct 14;9(19). PMC12848339, F1
Text mining of the figure suggests these Homo sapiens genes: PTPN11, NRAS, KRAS, NF1, CBLC, BRAF, PLK1

Caption: The RAS pathway in CMML: recurrent mutations and therapeutic approaches. Activating and inactivating mutations are indicated by green and red stars, respectively. Mutations most commonly dominant are indicated in navy bubbles; those mostly subclonal are in pink bubbles. Selected therapeutic agents and their targets are showcased: those considered to have failed clinical development are in red text; those currently in clinical trials that include patients with CMML are in green text; agents with potential promise for repurposing to RAS-mutated CMML are in blue text. GDP, guanosine diphosphate; GM-CSF, granulocyte-macrophage colony-stimulating factor
